Organism: Homo sapiens
Source: CellPhoneDB, functional category of intercellular communication
Parent category: receptor

Members (2):
1. CMKLR1, CXCL16

Category: chemokine receptor